Organism: Ectopseudomonas mendocina (strain ymp) (Pseudomonas mendocina)

Sub-pathway: malonyl-CoA from acetyl-CoA
Step 1 of 1: Acetyl-coenzyme A carboxylase carboxyl transferase subunit beta, gene accD (Pmen_2715), UniProt A4XVV4, EC 2.1.3.15
  N(6)-carboxybiotinyl-L-lysyl-[protein] + acetyl-CoA = N(6)-biotinyl-L-lysyl-[protein] + malonyl-CoA [RHEA:54728]
  Cofactors: Zn(2+)
  Location: Cytoplasm
  Evidence for the pathway: by sequence model

Pathway: malonyl-CoA biosynthesis (lipid metabolism) in Ectopseudomonas mendocina (strain ymp) (Pseudomonas mendocina).
